EC 2.7.1.214: C7-cyclitol 7-kinase

Class: Transferases (EC 2.-.-.-) > Transferring phosphorus-containing groups (EC 2.7.-.-) > Phosphotransferases with an alcohol group as acceptor (EC 2.7.1.-)
Reaction catalysed:
- valienone + ATP = valienone 7-phosphate + ADP + H(+)
- validone + ATP = validone 7-phosphate + ADP + H(+)
Rhea reactions: valienone + ATP = valienone 7-phosphate + ADP + H(+) (RHEA:49420); validone + ATP = validone 7-phosphate + ADP + H(+) (RHEA:49424)
Comments:
- The enzyme, characterized from the bacterium Streptomyces hygroscopicus var. jinggangensis, is involved in the biosynthesis of the antifungal agent validamycin A.

Swiss-Prot proteins (2 in 2 organisms):
- Streptomyces hygroscopicus subsp. jinggangensis (strain 5008): valC (Q3T6E2)
- Streptomyces hygroscopicus subsp. limoneus: vldC (Q15JG5)
